# Iminoglycinuria
Organism: Homo sapiens
Source: DisGeNet, disease

Members (4):
- SLC36A2, SLC6A18, SLC6A19, SLC6A20